GM-CSF signaling pathways
Granulocyte macrophage colony-stimulating factor has come of age: From a vaccine adjuvant to antiviral immunotherapy. Maria Petrina, et al. Cytokine Growth Factor Rev. 2021 Jan 9 ;59:101-110. PMC8064670, F1

GM-CSF signaling pathways. To activate downstream signalling, multiple events occur as depicted (1-4) in this ) GM-CSF binds to the α subunit of the GM-CSFR. 2) Dimerization of the two subunits upon GM-CSF binding. 3) Formation of the GM-CSFR hexameric complex followed by the lateral association of two hexameric complexes. 4) Several signalling pathways could result from GM-CSFR activation; JAK2 binds the β cytoplasmic tails and transphosphorylate each other, which activates the PI3K, MAPK, and JAK/STAT pathways, as well as the NFκB pathway. Activated NFκB dimers translocate into the nucleus and result in the transcription of genes for the differentiation and survival of myeloid cells such as RelB and IRF4. The JAK/STAT pathway induces the phosphorylation of STAT5, eventually causing STAT5 dimerization and translocation to the nucleus for transcriptional regulation of genes for the differentiation, proliferation, and survival of myeloid cells including c-fos, RelB, IRF4, pim-1, cis, and osm. The MAPK pathway also results in the differentiation and survival of myeloid cells via ERK kinase activation, through the transcription of genes such as c-fos. Finally, PI3K is phosphorylated by JAK2 resulting in signal transduction through a PIP3 intermediate, causing membrane recruitment of PKB followed by its phosphorylation by mTORC2 and PDK1, eventually leading to the proliferation and survival of myeloid cells.

Possible Homo sapiens genes, matched automatically to the figure's text: JAK2, PDK1, IRF4, PIM1, OSM
Possible Mus musculus genes, matched automatically to the figure's text: Jak2, Pdk1, Relb, Irf4, Osm
